Pathway figure: Main molecular targets of CME that lead to inhibitory effects on LPS-induced inflammation action
Paper: Suppressive Effect on Lipopolysaccharide-Induced Proinflammatory Mediators by Citrus aurantium L. in Macrophage RAW 264.7 Cells via NF-κB Signal Pathway. Sang-Rim Kang, et al. Evid Based Complement Alternat Med. 2011;2011:248592. PMC2952293, F1
Text mining of the figure suggests these Homo sapiens genes: IRF6, TLR4, CHUK, IKBKB, IKBKG, IKBKE, TBK1, PTGS2, NOS2, ISYNA1, RELA, SYT1, GORASP1, WNK1, CD40, ARHGEF7, ASCC1, H3P40

Caption: Main molecular targets of CME that lead to inhibitory effects on LPS-induced inflammation action. CME blocking NF-κB signaling pathway via inhibition of (i) IκB phosphorylation, (ii) subunits (p65/p50) of NF-κB trnaslocation in nuclear, and (iii) proinflammatory mediators (COX-2, iNOS, etc.) transcription. Blue arrows indicate the NF-κB signal pathway and target gene that DNA binding site of NF-κB. Red boxes indicate the inhibition effect of CME. CME: Crude methanol extract of Citrus aurantium L.; IKK: IκB kinase; IκB: Inhibitor of κB in cytoplasm; p50/p65: subunits of NF-κB; COX-2: cyclooxygenase-2; iNOS: inducible nitric oxide synthase.
